MNXR154287: Acyl-CoA: diacylglycerol acyltransferase (16:1(9Z)/16:0/20:5(5Z,8Z,11Z,14Z,17Z))

Reaction: 1,2-Diacyl-sn-glycerol(16:1(9Z)/16:0) (MNXM1091520) + (5Z,8Z,11Z,14Z,17Z)-eicosapentaenoyl-CoA (MNXM1105681) = Triacylglycerol (16:1(9Z)/16:0/20:5(5Z,8Z,11Z,14Z,17Z)) (MNXM1094193) + CoA (MNXM727276)
Not balanced or not checked.
Compounds:
- 1,2-Diacyl-sn-glycerol(16:1(9Z)/16:0) (MNXM1091520; biggM:12dgr1619Z160)
- (5Z,8Z,11Z,14Z,17Z)-eicosapentaenoyl-CoA (MNXM1105681; chebi:73862), C41H60N7O17P3S, charge -4, SMILES CC/C=C\C/C=C\C/C=C\C/C=C\C/C=C\CCCC(=O)SCCNC(=O)CCNC(=O)[C@H](O)C(C)(C)COP(=O)([O-])OP(=O)([O-])OC[C@H]1O[C@@H](N2C=NC3=C2N=CN=C3N)[C@H](O)[C@@H]1OP(=O)([O-])[O-]
- Triacylglycerol (16:1(9Z)/16:0/20:5(5Z,8Z,11Z,14Z,17Z)) (MNXM1094193; biggM:tag1619Z160205n3)
- CoA (MNXM727276; chebi:57287), C21H32N7O16P3S, charge -4, SMILES CC(C)(COP(=O)([O-])OP(=O)([O-])OC[C@H]1O[C@@H](N2C=NC3=C2N=CN=C3N)[C@H](O)[C@@H]1OP(=O)([O-])[O-])[C@@H](O)C(=O)NCCC(=O)NCCS

The same reaction in each source database:
- BiGG ACOADAGAT_HDE_PALM_EPA_c (Acyl-CoA: diacylglycerol acyltransferase (16:1(9Z)/16:0/20:5(5Z,8Z,11Z,14Z,17Z))): Coenzyme A + Triacylglycerol (16:1(9Z)/16:0/20:5(5Z,8Z,11Z,14Z,17Z)) = Timnodonyl coenzyme A + 1,2-Diacyl-sn-glycerol(16:1(9Z)/16:0)
